Reaction: NAD+ + S-(-)-2-Methylbutan-1-ol <-> NADH + H+ + S-(-)-2-Methylbutan-1-al (SABIO-RK)
MetaNetX Reaction: MNXR130011

Drosophila lebanonensis: alcohol dehydrogenase (EC 1.1.1.1).
  NAD+ + S-(-)-2-Methylbutan-1-ol => S-(-)-2-Methylbutan-1-al + H+ + NADH; recombinant; pH 9.5, 23.5 °C; kcat 2 s^-1, kcat/Km(S-(-)-2-Methylbutan-1-ol) 2100 M^-1 s^-1, concentration(S-(-)-2-Methylbutan-1-ol) 5e-05 to 0.1 M, concentration(NAD+) 0.0005 M, Km(S-(-)-2-Methylbutan-1-ol) 0.00095 M